Gpx1, glutathione peroxidase 1 (Mus musculus)
=============================================

Lipid-related gene in the LIPID MAPS Proteome Database (LMP003356). Gene ID 14775. UniProt P11352.

Synonyms: AI195024; AL033363; CGPx; GPx-1; GSHPx-1; Gpx
Alternate names: glutathione peroxidase 1; cellular glutathione peroxidase; selenium-dependent glutathione peroxidase 1
Map Location: 9 F1 9 59.24 cM
EC Number: 1.11.1.9
Summary: This gene product belongs to the family of glutathione peroxidase, which functions in the detoxification of hydrogen peroxide. It contains a selenocysteine (Sec) residue at its active site. The selenocysteine is encoded by the UGA codon, which normally signals translation termination. The 3' UTR of Sec-containing genes have a common stem-loop structure, the sec insertion sequence (SECIS), which is necessary for the recognition of UGA as a Sec codon rather than as a stop signal. [provided by RefSeq, Jul 2008]
Biophysicochemical Properties: Kinetic parameters: KM=14 uM for H(2)O(2) (at 25 degrees Celsius, in 0.1 M phosphate buffer, pH 7.0) {ECO:0000269 PubMed:21420488}; KM=29 uM for tert-butylperoxide (at 25 degrees Celsius, in 0.1 M phosphate buffer, pH 7.0) {ECO:0000269 PubMed:21420488}; Vmax=319 mM/min/mg enzyme toward H(2)O(2) (at 25 degrees Celsius, in 0.1 M phosphate buffer, pH 7.0) {ECO:0000269 PubMed:21420488}; Vmax=182 mM/min/mg enzyme toward tert-butylperoxide (at 25 degrees Celsius, in 0.1 M phosphate buffer, pH 7.0) {ECO:0000269 PubMed:21420488};
Catalytic Activity: 2 glutathione + H(2)O(2) = glutathione disulfide + 2 H(2)O.
Function: Protects the hemoglobin in erythrocytes from oxidative breakdown.
Ptm: During periods of oxidative stress, Sec-47 may react with a superoxide radical, irreversibly lose hydroselenide and be converted to dehydroalanine. {ECO:0000269 PubMed:21420488}.
Similarity: Belongs to the glutathione peroxidase family. {ECO:0000305}.
Subcellular Location: Cytoplasm.
Subunit: Homotetramer. Interacts with MIEN1. {ECO:0000269 PubMed:17503775}.
KEGG pathways: Thyroid hormone synthesis
GO function: glutathione binding (IEA); glutathione peroxidase activity (IDA); phospholipid-hydroperoxide glutathione peroxidase activity (IEA); selenium binding (IEA)
GO process: aging (IEA); angiogenesis involved in wound healing (IMP); apoptotic process (IMP); blood vessel endothelial cell migration (IMP); cell proliferation (IMP); cell redox homeostasis (IEA); endothelial cell development (IMP); fat cell differentiation (IMP); glutathione metabolic process (IEA); heart contraction (IMP); hydrogen peroxide catabolic process (IMP); interaction with symbiont (IGI); intrinsic apoptotic signaling pathway in response to oxidative stress (IMP); lipid metabolic process (IMP); myoblast proliferation (IMP); myotube differentiation (IMP); negative regulation of apoptotic process (IMP); negative regulation of cysteine-type endopeptidase activity involved in apoptotic process (IEA); negative regulation of extrinsic apoptotic signaling pathway via death domain receptors (IEA); negative regulation of inflammatory response to antigenic stimulus (IGI); negative regulation of oxidative stress-induced intrinsic apoptotic signaling pathway (IMP); negative regulation of release of cytochrome c from mitochondria (IEA); positive regulation of protein kinase B signaling (IMP); protein oxidation (IMP); regulation of gene expression, epigenetic (IEA); regulation of mammary gland epithelial cell proliferation (IEA); regulation of neuron apoptotic process (IMP); regulation of proteasomal protein catabolic process (IEA); response to estradiol (IEA); response to folic acid (IEA); response to gamma radiation (IGI); response to glucose (IEA); response to hydrogen peroxide (ISS); response to hydroperoxide (IMP); response to lipid hydroperoxide (IEA); response to nicotine (IEA); response to oxidative stress (IMP); response to reactive oxygen species (IMP); response to selenium ion (IEA); response to symbiotic bacterium (IGI); response to toxic substance (IMP); response to wounding (IMP); response to xenobiotic stimulus (IMP); sensory perception of sound (IMP); skeletal muscle fiber development (IMP); skeletal muscle tissue regeneration (IMP); temperature homeostasis (IGI); triglyceride metabolic process (IMP); UV protection (IEA); vasodilation (IMP)
GO component: cytoplasm (ISS); extracellular vesicular exosome (IEA); mitochondrion (IDA); nucleus (IEA)
Domains: Glutathione peroxidase; Glutathione peroxidase active site; Glutathione peroxidase conserved site; Thioredoxin-like fold